Kinetic measurements of one enzymatic reaction
Delftia sp.: threo-3-hydroxy-L-aspartate ammonia-lyase (EC 4.3.1.16), dthadh (B2DFG5). Source: Purification, characterization and amino acid sequence of a novel enzyme, D-threo-3-hydroxyaspartate dehydratase, from Delftia sp. HT23 (PMID 20843822).
  forward direction; rate law Michaelis-Menten; pH 8; kcat 3.03 s^-1, kcat/Km(threo-3-Hydroxy-L-aspartate) 490 M^-1 s^-1, concentration(threo-3-Hydroxy-L-aspartate) 0 to 0.005 M, Km(threo-3-Hydroxy-L-aspartate) 0.00616 M
Saccharomyces cerevisiae: threo-3-hydroxy-L-aspartate ammonia-lyase (EC 4.3.1.16), SRY1 (P36007). Source: Serine racemase homologue of Saccharomyces cerevisiae has L-threo-3-hydroxyaspartate dehydratase activity (PMID 12951240).
  forward direction; cofactor Pyridoxal phosphate, Mn2+; rate law Michaelis-Menten; recombinant; pH 8; Km(threo-3-Hydroxy-L-aspartate) 0.0039 M, concentration(Mn2+) 0.001 M, Vmax 0.001833 mol s^-1 g^-1, concentration(Pyridoxal phosphate) 1e-05 M

Reaction: threo-3-Hydroxy-L-aspartate <-> NH3 + Oxaloacetate (SABIO-RK)
KEGG Reaction: R05758
MetaNetX Reaction: MNXR109814
Rhea Reaction: 12424 12426 12425 12427
MetaCyc Reaction: 4.3.1.16-RXN